(L-Cysteinyl)adenylate + Peptidyl-carrier protein <=> AMP + L-Cysteinyl-protein
KEGG reaction R12766

## Equation
(L-Cysteinyl)adenylate + Peptidyl-carrier protein <=> AMP + L-Cysteinyl-protein

## Compounds
  AMP (C00020, C10H14N5O7P)
  Peptidyl-carrier protein (C21097, HSR)
  L-Cysteinyl-protein (C21487, C3H6NOS2R)
  (L-Cysteinyl)adenylate (C22385, C13H19N6O8PS)

## Enzymes
  L-cysteine---[L-cysteinyl-carrier protein] ligase (EC 6.2.1.69)

## Comment
  the second step of two-step reaction (see R12767, R12765+R12766)

## Cross-references
  RHEA: 61679
